2-Methylthio-N6-L-threonylcarbamoyladenine in tRNA (cpd31321) in ModelSEED biochemistry

formula C26H34N6O23P3R2S, charge -5, mass 0.0

Synonyms: ms2t6A in tRNA

KEGG C20752

Formed in:
- 2 S-Adenosyl-L-methionine + S-donor + N6-L-Threonylcarbamoyladenine in tRNA <=> S-Adenosyl-homocysteine + L-Methionine + 5'-Deoxyadenosine + 2-Methylthio-N6-L-threonylcarbamoyladenine in tRNA (rxn40395, EC 2.8.4.5)
- S-Adenosyl-L-methionine + 2-Thio-N6-L-threonylcarbamoyladenine in tRNA <=> S-Adenosyl-homocysteine + H+ + 2-Methylthio-N6-L-threonylcarbamoyladenine in tRNA (rxn40397)